RHEA:49992: propane 2-monooxygenase

Enzyme classification: EC 1.14.13.227, propane 2-monooxygenase
Equation: propane + NADH + O2 + H(+) = propan-2-ol + NAD(+) + H2O
Left side:
- propane: CHEBI:32879; formula C3H8, charge 0; SMILES CCC
- NADH [NADH(2−)]: CHEBI:57945; formula C21H27N7O14P2, charge -2; SMILES NC(=O)C1=CN([C@@H]2O[C@H](COP(=O)([O-])OP(=O)([O-])OC[C@H]3O[C@@H](n4cnc5c(N)ncnc54)[C@H](O)[C@@H]3O)[C@@H](O)[C@H]2O)C=CC1
- O2 [dioxygen]: CHEBI:15379; formula O2, charge 0; SMILES O=O
- H(+) [hydron]: CHEBI:15378; formula H, charge 1; SMILES [H+]
Right side:
- propan-2-ol: CHEBI:17824; formula C3H8O, charge 0; SMILES CC(C)O
- NAD(+) [NAD(1−)]: CHEBI:57540; formula C21H26N7O14P2, charge -1; SMILES NC(=O)c1ccc[n+]([C@@H]2O[C@H](COP(=O)([O-])OP(=O)([O-])OC[C@H]3O[C@@H](n4cnc5c(N)ncnc54)[C@H](O)[C@@H]3O)[C@@H](O)[C@H]2O)c1
- H2O [water]: CHEBI:15377; formula H2O, charge 0; SMILES O
Reaction SMILES (left to right): CCC.NC(=O)C1=CN([C@@H]2O[C@H](COP(=O)([O-])OP(=O)([O-])OC[C@H]3O[C@@H](N4C=NC5=C4N=CN=C5N)[C@H](O)[C@@H]3O)[C@@H](O)[C@H]2O)C=CC1.O=O.[H+]>>CC(C)O.NC(=O)C1=CC=C[N+]([C@@H]2O[C@H](COP(=O)([O-])OP(=O)([O-])OC[C@H]3O[C@@H](N4C=NC5=C4N=CN=C5N)[C@H](O)[C@@H]3O)[C@@H](O)[C@H]2O)=C1.[H]O[H]
Status: approved, chemically balanced.
Cross-references: MetaCyc RXN-17568; KEGG R10702

Enzymes curated in Swiss-Prot (8 proteins, 4 organisms):
- Gordonia sp. (strain TY-5): prmC, Propane 2-monooxygenase, hydroxylase component small subunit (Q768T3; curator inference; PMID:14645271); prmA, Propane 2-monooxygenase, hydroxylase component large subunit (Q768T5; curator inference; PMID:14645271)
- Mycolicibacterium goodii (Mycobacterium goodii): mimA, Propane 2-monooxygenase, hydroxylase component large subunit (E9RFS9; curator inference; PMID:21183637); mimC, Propane 2-monooxygenase, hydroxylase component small subunit (E9RFT1; curator inference; PMID:21183637)
- Mycolicibacterium smegmatis (strain ATCC 700084 / mc(2)155) (Mycobacterium smegmatis): mimA, Propane 2-monooxygenase, hydroxylase component large subunit (A0QTU8; curator inference; PMID:21183637); mimC, Propane 2-monooxygenase, hydroxylase component small subunit (I7FA35; curator inference; PMID:21183637)
- Rhodococcus jostii (strain RHA1): prmC, Propane 2-monooxygenase, hydroxylase component small subunit (Q0SJK7; curator inference; PMID:17873074); prmA, Propane 2-monooxygenase, hydroxylase component large subunit (Q0SJK9; curator inference; PMID:17873074)

Literature: PMID:14645271, PMID:17873074, PMID:21183637
